G-protein alpha subunit, group I (GTPase) (EC 3.6.5.-): catalytic mechanism

The alpha subunits of heterotrimeric G proteins are members of the Ras superfamily of GTP hydrolases and function in signal transduction. They are activated by replacement of bound GDP by GTP, a process promoted by activated 7-transmembrane receptors, and by subsequent dissociation of the alpha subunit from the beta and gamma subunits. The G-alpha subunit remains active until its GTPase activity converts the bound GTP back to GDP. The alpha subunit of the G protein Gi1 is expressed in many different tissues and is activated by the alpha-2 adrenergic and M-2 muscarinic cholinergic receptors, amongst others. Its downstream effectors include particular isoforms of adenylate cyclase; types V and VI are particularly sensitive to inhibition by G-alpha-i1. The mechanism of enzymatic GTP hydrolysis (and similar phosphoryl transfer reactions) has been subject to significant debate and still remains to be firmly established. More recent models have proposed a dissociative-like process, in which the transition state shows significant cleavage of the gamma-beta phosphoanhydride bond and relatively little bond formation between the gamma phosphate and the nucleophilic water molecule. (See, for example, the reference pubmed ID 15236956 for a recent discussion).
Reference protein: Guanine nucleotide-binding protein G(i) subunit alpha-1, Gnai1 (P10824) of Rattus norvegicus (Rat)
Reaction: GTP(4-) (CHEBI:37565) + water (CHEBI:15377) => hydrogenphosphate (CHEBI:43474) + GDP(3-) (CHEBI:58189) + hydron (CHEBI:15378)

Catalytic residues:
- Thr48 (Thr48 in PDB 1bh2 chain A, CATH 3.40.50.300): electrostatic stabiliser
- Asp200 (Asp200 in PDB 1bh2 chain A, CATH 3.40.50.300): electrostatic stabiliser
- Glu43 (Glu43 in PDB 1bh2 chain A, CATH 3.40.50.300): electrostatic stabiliser
- Arg178 (Arg178 in PDB 1bh2 chain A, CATH 1.10.400.10): electrostatic stabiliser
- Gln204 (Gln204 in PDB 1bh2 chain A, CATH 3.40.50.300): electrostatic stabiliser

Mechanism proposal 1 (rating 3 of 3): Assuming a dissociative mechanism for G-alpha-i1, the key catalytic residue is Arg 278 (side chain) which stabilise accumulation of negative charge on the beta-gamma bridging oxygen as it departs from the gamma phosphate in the transition state. In addition the binding of RGS causes Arg 278 to shift from a monodenate coordination to a bidentate coordination with both the gamma and alpha phosphate. This withdraws electrons from the gamma phosphate to the beta phosphate and also results in the gamma phosphate being more planar. This makes the gamma phosphate more alike to the transition state and as a result will favour a dissociative mechanism and so the bond between the gamma and beta phosphate will dissociate. An Mg2+ ion may play a similar role in stabilising accumulation of negative charge on the beta phosphate, although whether such metal ions are catalytic has been disputed (see for example the reference PMID:9383480). Gln 204 has a role in polarising and orientating the lytic water molecule, although in a dissociative mechanism activation of the water molecule would not make a large contribution to catalysis (see the reference PMID:8710841). There is some evidence that conformational changes immediately prior to hydrolysis are required to properly position the catalytic residues.
Step 1. The substrate accepts a proton and and the bidentate coordination of Arg178 shifts the charge away from the gamma phosphate resulting in the breaking of the phosphodiester bond.
Step 2. The hydroxide formed nucleophilically attacks the gamma phosphate. The beta phosphate most likely loses a proton to the surrounding solution to produce the favourable protonation state of the product.
Chemical components: elimination (not covered by the Ingold mechanisms), bimolecular nucleophilic addition, inferred reaction step, overall product formed, intermediate collapse, heterolysis, overall reactant used, intermediate formation, proton transfer
References: [4] Reaction dynamics of G-protein catalyzed hydrolysis of GTP as viewed by X-ray crystallographic snapshots of Giα1 (PMID:10507001); Ras-catalyzed hydrolysis of GTP: a new perspective from model studies. (PMID:8710841); GTP Hydrolysis Mechanism of Ras-like GTPases (PMID:15236956); Mapping the transition state for ATP hydrolysis: implications for enzymatic catalysis (PMID:9383480); Uncoupling conformational change from GTP hydrolysis in a heterotrimeric G protein -subunit (PMID:15128951); Structures of active conformations of Gi alpha 1 and the mechanism of GTP hydrolysis (PMID:8073283); Common mechanisms of catalysis in small and heterotrimeric GTPases and their respective GAPs. (PMID:28245182); Mechanism of the intrinsic arginine finger in heterotrimeric G proteins. (PMID:27911799); Neutron Crystal Structure of RAS GTPase Puts in Question the Protonation State of the GTP γ-Phosphate. (PMID:26515069)
